Data on one enzyme class from the literature (BRENDA) (part 2 of 4)
Reaction: 3,3',5-triiodo-L-thyronine + Iodide + acceptor + H+ = L-thyroxine + reduced acceptor
Reaction and mechanism in Rattus norvegicus: 3,3',5-triiodo-L-thyronine + iodide + acceptor + H+ = L-thyroxine + reduced acceptor (isozyme type I, reaction mechanism, both 5-deiodinase isoforms and 5-deiodinase contain a selenocysteine residue at the active site) [Koehrle 2002]
Natural substrates and products in Rattus norvegicus: 3,3',5'-triiodo-L-thyronine + AH2 -> 3,3'-diiodothyronine + iodide + A + H+ [Koehrle 1986]; 3,5'-diiodo-L-thyronine + AH2 -> 3-iodothyronine + iodide + A + H+ [Koehrle 1986]; L-thyroxine + AH2 -> 3,5,3'-triiodo-L-thyronine + iodide + A + H+ [Koehrle 1986, Lopez-Juarez 2009]; L-hormone analogues are preferentially deiodinated via the T4-5'-deiodination pathway, whereas D-analogues produce products via the T4-5-deiodination pathway [Koehrle 1986]; 3,3',5'-triiodo-L-thyronine + AH2 -> 3,3'-diiodo-L-thyronine + iodide + A + H+ (isozyme type I) [Koehrle 2002]; L-thyroxine + AH2 -> 3,3',5'-triiodo-L-thyronine + iodide + A + H+ (isozymes type II and I, production of 3,3',5-triiodo-L-thyronine; product: hormonally inactive) [Koehrle 2002]; L-thyroxine + AH2 -> 3,3',5-triiodo-L-thyronine + iodide + A + H+ (product: from microsomal enzyme complex, 3,3',5-triiodo-L-thyronine is thyromimetically active) [Koehrle 2002]; L-thyroxine + AH2 -> 3,3',5-triiodothyronine + iodide + A + H+ (in kidney and liver cells the enzyme can serve as an enzymic barrier to the entry of the prohormone thyroxine and the source of bioactive 3,3',5-triiodothyronine for the cell) [Leonard 2001]
Substrates and products in Rattus norvegicus: 3,3',5'-triiodo-L-thyronine + AH2 -> 3,3'-diiodothyronine + iodide + A + H+ [Auf'mkolk 1986]; L-thyroxine + AH2 -> 3,5,3'-triiodo-L-thyronine + iodide + A + H+ [Auf'mkolk 1986, Auf dem Brinke 1979, Lamirand 2012]; 3,3',5'-triiodo-L-thyronine + AH2 -> 3,3'-diiodo-L-thyronine + iodide + A + H+ (isozyme type I: degradation of 3,3',5'-triiodo-L-thyronine; product: hormonally inactive) [Koehrle 2002]; L-thyroxine + AH2 -> 3,5,3'-triiodo-L-thyronine + iodide + A + H+ (isozyme type II; product: hormonally active) [Koehrle 2002]; L-thyroxine + electron acceptor -> 3,3',5-triiodothyronine + iodide + reduced electron acceptor [Leonard 2001]; 3,3',5-triiodo-L-thyronine sulfate + reduced electron acceptor -> diiodothyronine + iodide + electron acceptor [Kuiper 2005]; L-thyroxine + AH2 addition of I125 labelled T4 to measure the production of T3, using paper chromatography; products: 3,5,3'-triiodo-L-thyronine + iodide + A + H+ [Lamirand 2007]; 3,3',5'-triiodothyronine + AH2 -> 3,3'-diiodothyronine + iodide + A + H+ (substrate for type 1 iodothyronine deiodinase) [Pavelka 2010]; L-thyroxine + AH2 -> 3,5,3'-triiodo-L-thyronine + iodide + A + H+ (substrate for type 2 iodothyronine deiodinase) [Pavelka 2010]
Cofactors in Rattus norvegicus: dithioerythritol (can be substituted by dithiothreitol, isozyme type II, 5-20 mM, isozyme type I, 2-5 mM) [Koehrle 2002]; dithiothreitol (can be substituted by dithioerythritol, isozyme type II, 5-20 mM, isozyme type I, 2-5 mM) [Koehrle 2002]; no activity with glutathione or thioredoxin in vivo, isozyme type I [Koehrle 2002]; dithiothreitol [Lamirand 2012, Pavelka 2010]
Metals and ions in Rattus norvegicus: Se (enzyme contains selenocysteine) [Kuiper 2005]; selenium (selenoprotein) [Pavelka 2010]
Activators (+) in Rattus norvegicus: cAMP [Koehrle 2002]; Epidermal growth factor [Koehrle 2002]; retinoic acid [Koehrle 2002]; Se2+ [Koehrle 2002]; carbobenzoxy-L-leucyl-L-leucyl-L-leucinal MG132, proteasome inhibitor, increases type 2 deiodinase [Lamirand 2007]; forskolin increases mRNA expression and type 2 deiodinase activity, hypoxia stimulates forskolin induces activation of type 2 deiodinase [Lamirand 2007]; hypoxia activates type 2 deiodinase by a posttranslational mechanism, glucose depletion decrased hypoxia induced type 2 deiodinase activation, agents promoting hypoxia like desferrioxamine, dimethyloxalylglycine, diethylsuccinatecobalt chloride activate type 2 deiodinase [Lamirand 2007]; in red oxidative soleus muscle, isoform Dio2 activity increases 2.3fold after 3 days at 4°C together with the brown adipose tissue Dio2 activity, which increases 10fold. Soleus muscle and the brown adipose tissue Dio2 activities return to the control levels after 10 days of cold exposure, when an increase of 2.8fold in Dio2 activity is detected in white glycolytic gastrocnemius but not in red oxidative gastrocnemius fibers. Propranolol does not prevent muscle Dio2 induction, but it impairs the decrease of Dio2 in the brown adipose tissue and soleus after 10 days at 4°C. Serum total and free T3 is increased during cold exposure in rats [Louzada 2014]; propranolol (propanolol does not prevent muscle Dio2 induction, but impairs a decrease of Dio2 in the brown adipose tissue and soleus after 10 days at 4°C) [Louzada 2014]
Inhibitors (-) in Rattus norvegicus: 2-amino-3-[4-[(4-hydroxy-3,5-diiodophenyl)thio]-3,5-diiodophenyl]propanoic acid (comparison with 5-deiodinase EC 1.97.1.11) [Koehrle 1986]; 3',5'-diiodothyronine (comparison with 5-deiodinase EC 1.97.1.11) [Koehrle 1986]; 3,3',5'-triiodothyronine (comparison with 5-deiodinase EC 1.97.1.11) [Koehrle 1986]; 3,5,3'-triiodo-5'-nitrothyronine (comparison with 5-deiodinase EC 1.97.1.11) [Koehrle 1986]; 3,5,5'-triiodo-2'-methylthyronine (comparison with 5-deiodinase EC 1.97.1.11) [Koehrle 1986]; 3,5-diiodo-2'-hydroxythyronine (comparison with 5-deiodinase EC 1.97.1.11) [Koehrle 1986]; 3,5-diiodo-3',5'-dinitrothyronine (comparison with 5-deiodinase EC 1.97.1.11) [Koehrle 1986]; 3,5-diiodo-3'-hydroxythyronine (comparison with 5-deiodinase EC 1.97.1.11) [Koehrle 1986]; 3,5-diiodo-4'-amino-3',5'-dimethylthyronine (comparison with 5-deiodinase EC 1.97.1.11) [Koehrle 1986]; ethyl 4-(4-hydroxy-3,5-diiodobenzoyl)phenyl carbonate (comparison with 5-deiodinase EC 1.97.1.11) [Koehrle 1986]; N-acetyl-3,5,3'-triiodo-5'-nitrothyronine (comparison with 5-deiodinase EC 1.97.1.11) [Koehrle 1986]; N-acetyl-3,5-diiodo-3',5'-dinitrothyronine (comparison with 5-deiodinase EC 1.97.1.11) [Koehrle 1986]; N-acetyl-3,5-diiodo-3'-bromo-5'-nitrothyronine (comparison with 5-deiodinase EC 1.97.1.11) [Koehrle 1986]; Tetraiodothyroacetic acid (comparison with 5-deiodinase EC 1.97.1.11) [Koehrle 1986]; [4-(4-hydroxy-3,5-diiodophenoxy)phenyl]acetic acid (comparison with 5-deiodinase EC 1.97.1.11) [Koehrle 1986]; [4-(4-hydroxy-3,5-dinitrophenoxy)-3,5-diiodophenyl]acetic acid (comparison with 5-deiodinase EC 1.97.1.11) [Koehrle 1986]; [4-(4-hydroxy-3-iodo-5-nitrophenoxy)-3,5-diiodophenyl]acetic acid (comparison with 5-deiodinase EC 1.97.1.11) [Koehrle 1986]; [4-(4-hydroxy-3-iodo-5-nitrophenoxy)phenyl]acetic acid (comparison with 5-deiodinase EC 1.97.1.11) [Koehrle 1986]; (2E)-2-(3,4-dihydroxybenzylidene)-4,6-dihydroxy-1-benzofuran-3(2H)-one (aurone derivative isolated from plant extract. Comparison with inhibition of 5-deiodinase EC 1.97.1.11) [Auf'mkolk 1986]; (2E)-2-(3,4-dihydroxybenzylidene)-6-hydroxy-1-benzofuran-3(2H)-one (aurone derivative isolated from plant extract. Comparison with inhibition of 5-deiodinase EC 1.97.1.11) [Auf'mkolk 1986]; (2E)-4,6-dihydroxy-2-(4-hydroxy-3-iodobenzylidene)-1-benzofuran-3(2H)-one (aurone derivative isolated from plant extract. Comparison with inhibition of 5-deiodinase EC 1.97.1.11) [Auf'mkolk 1986]; (2E)-4,6-dihydroxy-2-(4-hydroxybenzylidene)-1-benzofuran-3(2H)-one (aurone derivative isolated from plant extract. Comparison with inhibition of 5-deiodinase EC 1.97.1.11) [Auf'mkolk 1986]
Inhibitors (-) in Rattus norvegicus: (4-[(E)-(4,6-dihydroxy-3-oxo-1-benzofuran-2(3H)-ylidene)methyl]phenoxy)acetic acid (aurone derivative isolated from plant extract. Comparison with inhibition of 5-deiodinase EC 1.97.1.11) [Auf'mkolk 1986]; 2-(3,4-dihydroxybenzyl)-4,6-dihydroxy-1-benzofuran-3(2H)-one (aurone derivative isolated from plant extract. Comparison with inhibition of 5-deiodinase EC 1.97.1.11) [Auf'mkolk 1986]; aurothioglucose (competitive) [Santini 1992b]; 3,3',5'-triiodo-L-thyronine (isozyme type II, rapid inactivation in brain) [Koehrle 2002]; thyroxine (isozyme type II, rapid inactivation in brain) [Koehrle 2002]; 3,3',5,5'-tetraiodo-L-thyronine hypoxia has no effect on inhibition of T4 [Lamirand 2007]; lipopolysaccharide-induced type 2 deiodinase activity is not inhibited by 1 mM 6-propyl-2-thiouracil [Lamirand 2012]
IC50 in Rattus norvegicus: 0.0002 mM for Tetraiodothyroacetic acid (pH 7.4, 37°C) [Koehrle 1986]; 0.0003 mM for 3,3',5'-triiodothyronine (pH 7.4, 37°C) [Koehrle 1986]; 0.0003 mM for [4-(4-hydroxy-3,5-diiodophenoxy)phenyl]acetic acid (pH 7.4, 37°C) [Koehrle 1986]; 0.0005 mM for [4-(4-hydroxy-3-iodo-5-nitrophenoxy)-3,5-diiodophenyl]acetate (pH 7.4, 37°C) [Koehrle 1986]; 0.0008 mM for [4-(4-hydroxy-3-iodo-5-nitrophenoxy)phenyl]acetic acid (pH 7.4, 37°C) [Koehrle 1986]; 0.001 mM for 3',5'-diiodothyronine (pH 7.4, 37°C) [Koehrle 1986]; 0.0015 mM for N-acetyl-3,5,3'-triiodo-5'-nitrothyronine (pH 7.4, 37°C) [Koehrle 1986]; 0.0015 mM for [4-(4-hydroxy-3,5-dinitrophenoxy)-3,5-diiodophenyl]acetic acid (pH 7.4, 37°C) [Koehrle 1986]; 0.002 mM for ethyl 4-(4-hydroxy-3,5-diiodobenzoyl)phenyl carbonate (pH 7.4, 37°C) [Koehrle 1986]; 0.003 mM for 2-amino-3-[4-[(4-hydroxy-3,5-diiodophenyl)thio]-3,5-diiodophenyl]propanoate [Koehrle 1986]; 0.004 mM for N-acetyl-3,5-diiodo-3'-bromo-5'-nitrothyronine (pH 7.4, 37°C) [Koehrle 1986]; 0.007 mM for 3,5,5'-triiodo-2'-methylthyronine (pH 7.4, 37°C) [Koehrle 1986]; 0.007 mM for N-acetyl-3,5-diiodo-3',5'-dinitrothyronine (pH 7.4, 37°C) [Koehrle 1986]; 0.008 mM for 3,5,3'-triiodo-5'-nitrothyronine (pH 7.4, 37°C) [Koehrle 1986]; 0.008 mM for 3,5-diiodo-2'-hydroxythyronine (pH 7.4, 37°C) [Koehrle 1986]; 0.012 mM for 3,5-diiodo-4'-amino-3',5'-dimethylthyronine (pH 7.4, 37°C) [Koehrle 1986]; 0.013 mM for 3,5-diiodo-3'-hydroxythyronine (pH 7.4, 37°C) [Koehrle 1986]; 0.014 mM for 3,5-diiodo-3',5'-dinitrothyronine (pH 7.4, 37°C) [Koehrle 1986]; 0.0005 mM for (2E)-4,6-dihydroxy-2-(4-hydroxy-3-iodobenzylidene)-1-benzofuran-3(2H)-one (pH 7.4, 37°C) [Auf'mkolk 1986]; 0.001 mM for (2E)-2-(3,4-dihydroxybenzylidene)-4,6-dihydroxy-1-benzofuran-3(2H)-one (pH 7.4, 37°C) [Auf'mkolk 1986]; 0.001 mM for (2E)-4,6-dihydroxy-2-(4-hydroxybenzylidene)-1-benzofuran-3(2H)-one (pH 7.4, 37°C) [Auf'mkolk 1986]; 0.005 mM for (4-[(E)-(4,6-dihydroxy-3-oxo-1-benzofuran-2(3H)-ylidene)methyl]phenoxy)acetic acid (pH 7.4, 37°C) [Auf'mkolk 1986]; 0.008 mM for 2-(3,4-dihydroxybenzyl)-4,6-dihydroxy-1-benzofuran-3(2H)-one (pH 7.4, 37°C) [Auf'mkolk 1986]; 0.01 mM for (2E)-2-(3,4-dihydroxybenzylidene)-6-hydroxy-1-benzofuran-3(2H)-one (pH 7.4, 37°C) [Auf'mkolk 1986]; 0.008 mM for aurothioglucose (pH 7.4, 37°C) [Santini 1992b]
KM in Rattus norvegicus: 0.002 mM for L-thyroxine (pH 7.4, 37°C) [Koehrle 1986]; 0.01 mM for 3,5'-diiodo-L-thyronine (pH 7.4, 37°C) [Koehrle 1986]; 0.02 mM for 3,3',5'-triiodo-L-thyronine (pH 7.4, 37°C) [Koehrle 1986]; 0.0002-0.0006 mM for L-thyroxine (isoform III, 37°C, pH 6.0) [Auf dem Brinke 1979]; 0.001 mM for L-thyroxine (isoform II, 37°C, pH 6.0) [Auf dem Brinke 1979]; 0.002-0.0035 mM for L-thyroxine (isoform I, 37°C, pH 6.8) [Auf dem Brinke 1979]; review on enzyme isoforms type I and II and 5-deiodinase, type III [Koehrle 2002]; mutant enzymes S101A/S176A and Y209F/Y217F show KM-values above 0.005 mM [Kuiper 2005]; 0.0015 mM for 3,3',5-triiodo-L-thyronine sulfate (mutant enzyme G2A, duplicate determination give the values: 0.0015 mM and 0.0024 mM) [Kuiper 2005]; 0.0018 mM for 3,3',5-triiodo-L-thyronine sulfate (mutant enzyme N94Q) [Kuiper 2005]; 0.002 mM for 3,3',5-triiodo-L-thyronine sulfate (mutant enzyme S176A, duplicate determination give the values: 0.002 mM and 0.0024 mM) [Kuiper 2005]; 0.002 mM for 3,3',5-triiodo-L-thyronine sulfate (mutant enzyme S176A, duplicate determination give the values: 0.0024 mM and 0.0024 mM) [Kuiper 2005]; 0.002 mM for 3,3',5-triiodo-L-thyronine sulfate (mutant enzymes, in which selenocysteine residues in the core catalytic center is replaced by cysteine) [Kuiper 2005]; 0.0022 mM for 3,3',5-triiodo-L-thyronine sulfate (mutant enzyme S101A, duplicate determination give the values: 0.0022 mM and 3.2 mM) [Kuiper 2005]; 0.0024 mM for 3,3',5-triiodo-L-thyronine sulfate (mutant enzyme G2A, duplicate determination give the values: 0.0015 mM and 0.0024 mM) [Kuiper 2005]; 0.0028 mM for 3,3',5-triiodo-L-thyronine sulfate (native enzyme from rat liver microsomes) [Kuiper 2005]; 0.0029 mM for 3,3',5-triiodo-L-thyronine sulfate (mutant enzyme N94Q/N203Q) [Kuiper 2005]; 0.0032 mM for 3,3',5-triiodo-L-thyronine sulfate (mutant enzyme S101A, duplicate determination give the values: 0.0022 mM and 0.0032 mM) [Kuiper 2005]; 0.0045 mM for 3,3',5-triiodo-L-thyronine sulfate (mutant enzyme N203Q) [Kuiper 2005]; 0.000001 mM for L-thyroxine (pH and temperature not specified in the publication) [Lamirand 2012]
Specific activity in Rattus norvegicus: overview on assay methods [Koehrle 2002]
Function in Rattus norvegicus: physiological function (brain D2 is implicated in adaptative responses to infectious stress) [Lamirand 2012]; physiological function (in red oxidative soleus muscle, isoform Dio2 activity increases 2.3fold after 3 days at 4°C together with the brown adipose tissue Dio2 activity, which increases 10fold. Soleus muscle and the brown adipose tissue Dio2 activities return to the control levels after 10 days of cold exposure, when an increase of 2.8fold in Dio2 activity is detected in white glycolytic gastrocnemius but not in red oxidative gastrocnemius fibers. Propranolol does not prevent muscle Dio2 induction, but it impairs the decrease of Dio2 in the brown adipose tissue and soleus after 10 days at 4°C. Serum total and free T3 is increased during cold exposure in rats) [Louzada 2014]
Expression in Rattus norvegicus: up-regulated (increased local generation of triiodothyronine in prostate might be related to the differentiation, maturation that occurs at puberty, and, or, the energy expenditure associated with maintaining the secretory activity of the glandular epithelium) [Lopez-Juarez 2009]; up-regulated (bacterial lipopolysaccharide induces type 2 iodothyronine deiodinase (D2) activity with a lag-time of 4-8 h and a maximum at 24 h at 0.001 mg /ml. Glucocorticoids (0.001 mM cortisol, 10 nM dexamethasone) enhance both the basal and LPS-stimulated D2 activity and mRNA accumulation. RU486 and sulfasalazine block the effects of lipopolysaccharide on both D2 activity and mRNA accumulation. In astrocytes, co-expression of p65 nuclear factor-kappaB with the 3.8 kb form of the rat dio2 promoter leads to a 7fold increase in the transcriptional activity) [Lamirand 2012]; up-regulated (incubation (for 2-12 h at 37°C) of confluent primary cultures of astroglial cells, maintained in a chemically defined medium devoid of growth factors and hormones, with various concentrations of adenosine, AMP, ADP, ATP (highest activity at 0. 1 mM after 4 h), and a series of their analogues causes a marked induction of type 2 iodothyronine deiodinase activity (up to 30fold basal level). Preincubation of cells with all-trans-retinoic acid multiplies the inducing effect of the purines (up to 42fold increase of type 1 iodothyronine deiodinase); all-trans retinoic acid itself enhances the activity of type 2 iodothyronine deiodinase, and also of type 1 iodothyronine deiodinase, only a little) [Pavelka 2010]; down-regulated (enzyme expression is significantly attenuated in all tissue homogenates of ovarectomized rats) [Awad 2014]
Localisation in Rattus norvegicus: microsome [Koehrle 1986, Auf'mkolk 1986, Santini 1992b, Pavelka 2010]; microsome (enzyme isoforms I, II) [Auf dem Brinke 1979]; microsome (isozyme type I, liver) [Koehrle 2002]; mitochondrion [Koehrle 2002]; membrane association is not essential for maintenance of functional activity [Koehrle 2002]; membrane (integral membrane protein. Once assembled the D1 holoenzyme is sorted to the plasma membrane in both kidney and liver cells, where it can serve as an enzymic barrier to the entry of the prohormone thyroxine and the source of bioactive 3,3',5-triiodothyronine for the cell) [Leonard 2001]; membrane (bound to) [Kuiper 2005]; membrane (integral membrane protein) [Pavelka 2010]
Source tissue in Rattus norvegicus: liver [Auf'mkolk 1986, Auf dem Brinke 1979, Santini 1992b, Leonard 2001, Kuiper 2005, Araujo 2008, Lopez-Juarez 2009, Awad 2014]; adipocyte [Koehrle 2002]; brown adipose tissue (isozyme type II) [Koehrle 2002]; liver (isozyme type I) [Koehrle 2002]; pituitary gland (isozyme type I) [Koehrle 2002]; placenta (isozyme type II) [Koehrle 2002]; skin [Koehrle 2002]; thyroid gland (isozyme type I) [Koehrle 2002]; kidney [Leonard 2001, Awad 2014]; astrocyte cell culture [Lamirand 2007]; brain (astrocytes and tanycytes express type 2 deiodinase) [Fekete 2007]; prostate gland [Lopez-Juarez 2009]; astrocyte [Lamirand 2012]; astroglial cell [Pavelka 2010]; brain [Pavelka 2010, Awad 2014]; gastrocnemius (after 10 days of cold exposure an increase of 2.8fold in Dio2 activity is detected in white glycolytic gastrocnemius but not in red oxidative gastrocnemius fibers) [Louzada 2014]; muscle (in red oxidative soleus muscle, isoform Dio2 activity increases 2.3fold after 3 days at 4°C together with the brown adipose tissue Dio2 activity, which increases 10fold. Soleus muscle and the brown adipose tissue Dio2 activities return to the control levels after 10 days of cold exposure) [Louzada 2014]; femur [Awad 2014]; mandible [Awad 2014]; thyroid [Awad 2014]
Post-translational modification in Rattus norvegicus: both type I and type II enzyme as well as type III enzyme EC 1.97.1.11 are selenoproteins. All tissues studied maintain more than 50% deiodinase activity during prolonged selenium-deficiency. Only when selenium levels decrease by more than 80%, deiodinase activity markedly decreases [Bates 2000]; glycoprotein (heterogeneity is not caused by N-linked glycosylation, but probably by a combination of O-linked glycosylation and phosphorylation) [Kuiper 2005]; phosphoprotein (heterogeneity is not caused by N-linked glycosylation, but probably by a combination of O-linked glycosylation and phosphorylation) [Kuiper 2005]
Variants in Rattus norvegicus: mutant enzymes, in which selenocysteine residues in the core catalytic center is replaced by cysteine, shows a 10fold increase in Km-value for 3,3',5-triiodo-L-thyronine sulfate. Deletion of the endoplasmic reticulum (ER)-signal sequence and the membrane-spanning domain, amino acids 2-35, does not result in the production of a soluble type I-like enzyme. This mutant protein is inactive but is still membrane-bound [Kuiper 2005]; N203Q (decrease in Km-value for 3,3',5-triiodo-L-thyronine sulfate) [Kuiper 2005]; N94Q (decrease in Km-value for 3,3',5-triiodo-L-thyronine sulfate) [Kuiper 2005]; N94Q/N203Q (increase in Km-value for 3,3',5-triiodo-L-thyronine sulfate) [Kuiper 2005]; S101A (Km-value for 3,3',5-triiodo-L-thyronine sulfate is nearly identical) [Kuiper 2005]; S101A/S176A (increase in Km-value for 3,3',5-triiodo-L-thyronine sulfate) [Kuiper 2005]; Y209F/Y217F (increase in Km-value for 3,3',5-triiodo-L-thyronine sulfate) [Kuiper 2005]
Subunits in Rattus norvegicus: x * 29000, SDS-PAGE [Santini 1992b]; dimer (2 * 27000, isozyme type I) [Koehrle 2002]; dimer (2 * 27000) [Leonard 2001]
Molecular weight in Rattus norvegicus: 29000 Da (x * 29000, SDS-PAGE) [Santini 1992b]; 27000 Da (2 * 27000, isozyme type I) [Koehrle 2002]; 27000 Da (2 * 27000) [Leonard 2001]
pH optimum in Rattus norvegicus: 5-6 (isoform III) [Auf dem Brinke 1979]; 5.8-6.3 (isoform II) [Auf dem Brinke 1979]; 6.8 (isoform I) [Auf dem Brinke 1979]; 7.5 (activity assay) [Lopez-Juarez 2009]
Temperature optimum in Rattus norvegicus: 37 °C (assay at) [Koehrle 2002]; 37 °C (activity assay) [Lopez-Juarez 2009]
Storage in Rattus norvegicus: -20°C, presence of 3 mM dithiothreitol, stable for at least 6 weeks, after 3 months, loss of55% of activity [Auf dem Brinke 1979]
Cloning in Rattus norvegicus: overexpression in LLC-PK1 cells [Leonard 2001]; expression of mutant enzymes, in which selenocysteine residues in the core catalytic center is replaced by cysteine, in Saccharomyces cerevisiae [Kuiper 2005]
Application in Rattus norvegicus: type 2 deiodinase is inactivated via WSB-1 mediated ubiquination but can be rescued from proteasomal degradation by USP-33 mediated deubiquination, expression of WSB-1 and USP-33 underlie cell specific posttranslational control of type 2 deiodinase [Fekete 2007]; food restriction leads to reduced liver type 1 deiodinase activity, administration of 3,3,5,5-tetraiodo-L-thyronine restores type 1 deiodinase activity and promotes body protein loss [Araujo 2008]
Specific activity (µmol/min/mg) in Rattus norvegicus: 0.0000000003 medium alone [Lamirand 2007]; 0.0000000006 hypoxia [Lamirand 2007]; 0.000000025 in presence of carbobenzoxy-L-leucyl-L-leucyl-L-leucinal [Lamirand 2007]; 0.00000003 10 micromol forskolin [Lamirand 2007]; 0.00000009 10 micromol forskolin and hypoxia [Lamirand 2007]
Reaction and mechanism in Mus musculus: 3,3',5-triiodo-L-thyronine + iodide + acceptor + H+ = L-thyroxine + reduced acceptor (isozyme type I, reaction mechanism, both 5-deiodinase isoforms and 5-deiodinase contain a selenocysteine residue at the active site) [Koehrle 2002]
Natural substrates and products in Mus musculus: 3,3',5'-triiodothyronine + AH2 -> 3,3'-diiodothyronine + iodide + A + H+ [Yu 2000, Santini 1992a, Dentice 2010]; 3,3',5'-triiodo-L-thyronine + AH2 -> 3,3'-diiodo-L-thyronine + iodide + A + H+ (isozyme type I) [Koehrle 2002]; L-thyroxine + AH2 -> 3,3',5-triiodo-L-thyronine + iodide + A + H+ (product: from microsomal enzyme complex, 3,3',5-triiodo-L-thyronine is thyromimetically active) [Koehrle 2002]; L-thyroxine + AH2 -> 3,5,3'-triiodo-L-thyronine + iodide + A + H+ (isozymes type II and I, production of 3,3',5-triiodo-L-thyronine; product: hormonally inactive) [Koehrle 2002]; L-thyroxine + electron acceptor -> 3,3',5-triiodothyronine + iodide + reduced electron acceptor (the enzyme is regulated at the pretranslational level) [Song 2000]; L-thyroxine + AH2 -> 3,3',5'-triiodo-L-thyronine + iodide + A + H+ (isoenzyme Dio1) [Ohguchi 2008]; L-thyroxine + AH2 -> 3,5,3'-triiodo-L-thyronine + iodide + A + H+ [Ohguchi 2008, Wang 2010, Dentice 2010, Bassett 2010]; L-thyroxine + AH2 <=> 3,5,3'-triiodo-L-thyronine + iodide + A + H+ [Macek Jilkova 2010]; thyronines and thyronamines are two groups of endogenous iodine-containing signaling molecules that are substrates of three deiodinase isozymes, which catalyze the sequential reductive removal of iodine from the respective precursor molecule. Development of a analytical method applying liquid chromatography/tandem mass spectrometry, overview [Piehl 2008]
Substrates and products in Mus musculus: 3,3',5'-triiodo-L-thyronine + AH2 -> 3,3'-diiodo-L-thyronine + iodide + A + H+ (isozyme type I: degradation of 3,3',5'-triiodo-L-thyronine; product: hormonally inactive) [Koehrle 2002]; L-thyroxine + AH2 -> 3,3',5-triiodo-L-thyronine + iodide + A + H+ (isozyme type II; product: hormonally active) [Koehrle 2002]; L-thyroxine + electron acceptor -> 3,3',5-triiodothyronine + iodide + reduced electron acceptor [Song 2000]; 3,3',5,5'-tetraiodo-L-thyronine + AH2 -> ? [Ng 2009]; 3,5,3'-triiodo-L-thyronine + iodide + A + H+ -> L-thyroxine + AH2 (assay at pH 7.2) [Boelen 2009]; L-thyroxine + AH2 -> 3,5,3'-triiodo-L-thyronine + iodide + A + H+ (assay at pH 7.2) [Boelen 2009]; L-3,5',3'-triiodothyronine + AH2 -> L-3,3'-diiodothyronine + iodide + A + H+ [Piehl 2008]; L-3,5'-diiodothyonine + AH2 -> L-3-iodothyronine + iodide + A + H+ [Piehl 2008]; L-3,5,3',5'-tetraiodothyronine + AH2 -> L-3,5,3'-triiodothyronine + iodide + A + H+ (i.e. thyroxine) [Piehl 2008]
Cofactors in Mus musculus: dithiothreitol (20 mM) [Ng 2009]; dithiothreitol [Dentice 2010, Bassett 2010]
Metals and ions in Mus musculus: selenium [Ohguchi 2008]
Activators (+) in Mus musculus: thyroid hormone [Ohguchi 2008]; exposure of animals to ventilator-induced lung injury leads to ignificant increases in enzyme immunorectivity and activity. Treatment of knock-out mice with 3,3',5-triiodothyronine reverses many of the lung chemokine and cytokine profiles seen in response to ventilator-induced lung injury [Barca-Mayo 2011]
Inhibitors (-) in Mus musculus: aurothioglucose (type I, selenium-containing enzyme, competitive) [Santini 1992a]; aurothioglucose [Song 2000]; no inhibition by propylthiouracil [Song 2000]; amiodarone [Ohguchi 2008]; propylthiouracil [Ohguchi 2008]
KM in Mus musculus: 0.28 mM for 3,3',5'-triiodothyronine (DTT 10 mM) [Santini 1992a]; 0.28 mM for 3,3',5'-triiodothyronine (type I, liver) [Santini 1992a]; 0.0000044 mM for L-thyroxine [Song 2000]
Specific activity in Mus musculus: 0.0004 µmol/min/mg (isoenzyme type I) [Santini 1992a]; overview on assay methods [Koehrle 2002]; 0.0000000005 µmol/min/mg (pituitary type 2 deiodinase activity, type 3 deiodinase knockout mice after infection with Streptococcus pneumoniae) [Boelen 2009]; 0.00000000075 µmol/min/mg (pituitary type 2 deiodinase activity, wild-type mice after infection with Streptococcus pneumoniae) [Boelen 2009]; 0.0000000014 µmol/min/mg (value about, pituitary type 2 deiodinase activity, type 3 deiodinase knockout mice) [Boelen 2009]; 0.0000000015 µmol/min/mg (value about, pituitary type 2 deiodinase activity, wild-type mice) [Boelen 2009]; 0.00000075 µmol/min/mg (type 3 deiodinase knockout mice) [Boelen 2009]; 0.000001 µmol/min/mg (type 3 deiodinase knockout mice after infection with Streptococcus pneumoniae) [Boelen 2009]; 0.00000125 µmol/min/mg (wild-type mice after infection with Streptococcus pneumoniae) [Boelen 2009]; 0.000002 µmol/min/mg (wild-type mice) [Boelen 2009]; 0.000000013 µmol/min/mg (eight weeks high-fat diet, interscapular white fat, 3,3'-diiodothyronine) [Macek Jilkova 2010]; 0.000000015 µmol/min/mg (eight weeks low-fat diet, interscapular white fat, 3,3'-diiodothyronine) [Macek Jilkova 2010]; 0.000000033 µmol/min/mg (two weeks low-fat diet, interscapular white fat, 3,3'-diiodothyronine) [Macek Jilkova 2010]; 0.000000035 µmol/min/mg (two weeks high-fat diet, interscapular white fat, 3,3'-diiodothyronine) [Macek Jilkova 2010]; 0.000000037 µmol/min/mg (two weeks low-fat diet, dorsolumbar white fat, 3,3'-diiodothyronine) [Macek Jilkova 2010]; 0.000000058 µmol/min/mg (eight weeks low-fat diet, epididymal white fat, 3,3'-diiodothyronine) [Macek Jilkova 2010]; 0.000000063 µmol/min/mg (two weeks high-fat diet, dorsolumbar white fat, 3,3'-diiodothyronine) [Macek Jilkova 2010]; 0.000000093 µmol/min/mg (two weeks low-fat diet, epididymal white fat, 3,3'-diiodothyronine) [Macek Jilkova 2010]; 0.0000001 µmol/min/mg (two weeks high-fat diet, epididymal white fat, 3,3'-diiodothyronine) [Macek Jilkova 2010]; 0.000000102 µmol/min/mg (effect of leptin on iodothyronine 5'-deiodinase activity, control) [Macek Jilkova 2010]; 0.000000108 µmol/min/mg (eight weeks low-fat diet, dorsolumbar white fat, 3,3'-diiodothyronine) [Macek Jilkova 2010]; 0.000000165 µmol/min/mg (effect of leptin on iodothyronine 5'-deiodinase activity, mice are injected with three doses, 3 mg/kg, leptin for three days) [Macek Jilkova 2010]; 0.000000187 µmol/min/mg (eight weeks high-fat diet, dorsolumbar white fat, 3,3'-diiodothyronine) [Macek Jilkova 2010]
Specific activity in Mus musculus: 0.0000002 µmol/min/mg (eight weeks high-fat diet, epididymal white fat, 3,3'-diiodothyronine) [Macek Jilkova 2010]; 0.0000146 µmol/min/mg (eight weeks low-fat diet, liver, 3,3'-diiodothyronine) [Macek Jilkova 2010]; 0.0000215 µmol/min/mg (two weeks low-fat diet, liver, 3,3'-diiodothyronine) [Macek Jilkova 2010]; 0.0000363 µmol/min/mg (two weeks high-fat diet, liver, 3,3'-diiodothyronine) [Macek Jilkova 2010]; 0.0000394 µmol/min/mg (eight weeks high-fat diet, liver, 3,3'-diiodothyronine) [Macek Jilkova 2010]

Enzyme: EC 1.21.99.4: thyroxine 5'-deiodinase.
Protein in Rattus norvegicus: studied in [Koehrle 1986, Auf'mkolk 1986, Bates 2000, Lamirand 2007, Lamirand 2012, Pavelka 2010, Awad 2014]; enzyme isoforms I, II, and III [Auf dem Brinke 1979]; comparison with placental 5-deiodinase EC 1.97.1.11 [Santini 1992b]; type I and type II enzyme isoforms [Koehrle 2002]; Dio1 (P24389) [Leonard 2001, Kuiper 2005]; male, Wistar, hypothyroidism and hyperthyroidism is induced by diet [Fekete 2007]; Wistar, subjected to 40% food restriction [Araujo 2008]; male wistar rat [Lopez-Juarez 2009]; Dio2 (P70551) [Louzada 2014]
Names used in Rattus norvegicus: type I iodothyronine deiodinase [Leonard 2001, Kuiper 2005]; type 2 deiodinase [Lamirand 2007, Fekete 2007, Lamirand 2012]; type 1 deiodinase [Araujo 2008, Lopez-Juarez 2009]; type 2 iodothyronine deiodinase [Lamirand 2012, Pavelka 2010]; type 1 iodothyronine deiodinase [Pavelka 2010]; DIO2 [Louzada 2014]; type II iodothyronine deiodinase [Louzada 2014]; iodothyronine deiodinase 2 [Awad 2014]
Protein in Mus musculus: studied in [Yu 2000, Santini 1992a, Macek Jilkova 2010, Wang 2010, Dentice 2010, Bassett 2010, Ramadan 2011, Barca-Mayo 2011]; type I and type II enzyme isoforms [Koehrle 2002]; Dio2 (Q9Z1Y9) [Song 2000]; Dio2 (Q9Z1Y9) (wild-type and type 3 deiodinase knockdown mice) [Ng 2009]; Dio1 (Q61153), Ehmt2 (Q9Z148) (Dio1 (Q61153): wild-type and type 3 deiodinase knockout mice, infected with Streptococcus pneumoniae; Ehmt2 (Q9Z148): wild-type and type 3 deiodinase knockout mice, infected with Streptococcus pneumoniae) [Boelen 2009]; Dio1 (Q61153) [Ohguchi 2008]; three deiodinase isozymes Dio1, Dio2, and Dio3 [Piehl 2008]

References:
[Koehrle 1986] Koehrle, J.; Auf'mkolk, M.; Rokos, H.; Hesch, R.D.; Cody, V. Rat liver iodothyronine monodeiodinase. Evaluation of the iodothyronine ligand-binding site (1986), J. Biol. Chem., 261, 11613-11622.
[Auf'mkolk 1986] Auf'mkolk, M.; Koehrle, J.; Hesch, R.D.; Cody, V. Inhibition of rat liver iodothyronine deiodinase. Interaction of aurones with the iodothyronine ligand-binding site (1986), J. Biol. Chem., 261, 11623-11630.
[Auf dem Brinke 1979] Auf dem Brinke, D.; Hesch, R.D.; Köhrle, J. Re-examination of the subcellular localization of thyroxine 5-deiodination in rat liver (1979), Biochem. J., 180, 273-279.
[Yu 2000] Yu, J.; Koenig, R.J. Regulation of hepatocyte thyroxine 5'-deiodinase by T3 and nuclear receptor coactivators as a model of the sick euthyroid syndrome (2000), J. Biol. Chem., 275, 38296-38301.
[Santini 1992a] Santini, F.; Chopra, I.J.; Hurd, R.E.; Chua Teco, G.N. A study of the characteristics of hepatic iodothyronine 5'-monodeiodinase in various vertebrate species (1992), Endocrinology, 131, 830-834.
[Santini 1992b] Santini, F.; Chopra, I.J.; Hurd, R.E.; Solomon, D.H.; Chua Teco, G.N. A study of the characteristics of the rat placental iodothyronine 5'-monodeiodinase: evidence that it is distinct from the rat hepatic iodothyronine 5'-monoiodinase (1992), Endocrinology, 130, 2325-2332.
[Bates 2000] Bates, J.M.; Spate, V.L.; Morris, J.S.; St.Germain, D.L.; Galton, V.A. Effects of selenium deficiency on tissue selenium content, deiodinase activity, and thyroid hormone economy in the rat during development (2000), Endocrinology, 141, 2490-2500.
[Koehrle 2002] Koehrle, J. Iodothyronine deiodinases (2002), Methods Enzymol., 347, 125-167.
[Leonard 2001] Leonard, J.L.; Visser, T.J.; Leonard, D.M. Characterization of the subunit structure of the catalytically active type I iodothyronine deiodinase (2001), J. Biol. Chem., 276, 2600-2607.
[Kuiper 2005] Kuiper, G.G.; Klootwijk, W.; Visser, T.J. Expression of recombinant membrane-bound type I iodothyronine deiodinase in yeast (2005), J. Mol. Endocrinol., 34, 865-878.
[Song 2000] Song, S.; Sorimachi, K.; Adachi, K.; Oka, T. Biochemical and molecular biological evidence for the presence of type II iodothyronine deiodinase in mouse mammary gland (2000), Mol. Cell. Endocrinol., 160, 173-181.
[Lamirand 2007] Lamirand, A.; Mercier, G.; Ramauge, M.; Pierre, M.; Courtin, F. Hypoxia stabilizes type 2 deiodinase activity in rat astrocytes (2007), Endocrinology, 148, 4745-4753.
[Fekete 2007] Fekete, C.; Freitas, B.C.; Zeoeld, A.; Wittmann, G.; Kadar, A.; Liposits, Z.; Christoffolete, M.A.; Singru, P.; Lechan, R.M.; Bianco, A.C.; Gereben, B. Expression patterns of WSB-1 and USP-33 underlie cell-specific posttranslational control of type 2 deiodinase in the rat brain (2007), Endocrinology, 148, 4865-4874.
[Araujo 2008] Araujo, R.L.; de Andrade, B.M.; de Figueiredo, A.S.; da Silva, M.L.; Marassi, M.P.; Pereira, V.d.o.s..S.; Bouskela, E.; Carvalho, D.P. Low replacement doses of thyroxine during food restriction restores type 1 deiodinase activity in rats and promotes body protein loss (2008), J. Endocrinol., 198, 119-125.
[Ng 2009] Ng, L.; Hernandez, A.; He, W.; Ren, T.; Srinivas, M.; Ma, M.; Galton, V.A.; St Germain, D.L.; Forrest, D. A protective role for type 3 deiodinase, a thyroid hormone-inactivating enzyme, in cochlear development and auditory function (2009), Endocrinology, 150, 1952-1960.
[Boelen 2009] Boelen, A.; Kwakkel, J.; Wieland, C.W.; St Germain, D.L.; Fliers, E.; Hernandez, A. Impaired bacterial clearance in type 3 deiodinase-deficient mice infected with Streptococcus pneumoniae (2009), Endocrinology, 150, 1984-1990.
[Ohguchi 2008] Ohguchi, H.; Tanaka, T.; Uchida, A.; Magoori, K.; Kudo, H.; Kim, I.; Daigo, K.; Sakakibara, I.; Okamura, M.; Harigae, H.; Sasaki, T.; Osborne, T.F.; Gonzalez, F.J.; Hamakubo, T.; Kodama, T.; Sakai, J. Hepatocyte nuclear factor 4alpha contributes to thyroid hormone homeostasis by cooperatively regulating the type 1 iodothyronine deiodinase gene with GATA4 and Kruppel-like transcription factor 9 (2008), Mol. Cell. Biol., 28, 3917-3931.
[Macek Jilkova 2010] Macek Jilkova, Z.; Pavelka, S.; Flachs, P.; Hensler, M.; Kus, V.; Kopecky, J. Modulation of type I iodothyronine 5-deiodinase activity in white adipose tissue by nutrition: possible involvement of leptin (2010), Physiol. Res., 59, 561-569.
[Lopez-Juarez 2009] Lopez-Juarez, A.; Delgado, G.; Aceves, C.; Anguiano, B. Type 1 deiodinase activity and generation of triiodothyronine (T3) in prostate of sexually active rats (2009), Prostate, 69, 1651-1659.
[Wang 2010] Wang, Y.Y.; Morimoto, S.; Du, C.K.; Lu, Q.W.; Zhan, D.Y.; Tsutsumi, T.; Ide, T.; Miwa, Y.; Takahashi-Yanaga, F.; Sasaguri, T. Up-regulation of type 2 iodothyronine deiodinase in dilated cardiomyopathy (2010), Cardiovasc. Res., 87, 636-646.
[Dentice 2010] Dentice, M.; Marsili, A.; Ambrosio, R.; Guardiola, O.; Sibilio, A.; Paik, J.H.; Minchiotti, G.; DePinho, R.A.; Fenzi, G.; Larsen, P.R.; Salvatore, D. The FoxO3/type 2 deiodinase pathway is required for normal mouse myogenesis and muscle regeneration (2010), J. Clin. Invest., 120, 4021-4030.
[Lamirand 2012] Lamirand, A.; Ramauge, M.; Pierre, M.; Courtin, F. Bacterial lipopolysaccharide induces type 2 deiodinase in cultured rat astrocytes (2012), J. Endocrinol., 208, 183-192.
[Pavelka 2010] Pavelka, S. Radiometric enzyme assays: development of methods for extremely sensitive determination of types 1, 2 and 3 iodothyronine deiodinase enzyme activities (2010), J. Radioanal. Nucl. Chem., 286, 861-865.
[Bassett 2010] Bassett, J.H.; Boyde, A.; Howell, P.G.; Bassett, R.H.; Galliford, T.M.; Archanco, M.; Evans, H.; Lawson, M.A.; Croucher, P.; St Germain, D.L.; Galton, V.A.; Williams, G.R. Optimal bone strength and mineralization requires the type 2 iodothyronine deiodinase in osteoblasts (2010), Proc. Natl. Acad. Sci. USA, 107, 7604-7609.
[Piehl 2008] Piehl, S.; Heberer, T.; Balizs, G.; Scanlan, T.S.; Kohrle, J. Development of a validated liquid chromatography/tandem mass spectrometry method for the distinction of thyronine and thyronamine constitutional isomers and for the identification of new deiodinase substrates (2008), Rapid Commun. Mass Spectrom., 22, 3286-3296.
[Ramadan 2011] Ramadan, W.; Marsili, A.; Huang, S.; Larsen, P.R.; Silva, J.E. Type-2 iodothyronine 5-deiodinase in skeletal muscle of C57BL/6 mice. I. Identity, subcellular localization, and characterization (2011), Endocrinology, 152, 3082-3092.
[Barca-Mayo 2011] Barca-Mayo, O.; Liao, X.H.; DiCosmo, C.; Dumitrescu, A.; Moreno-Vinasco, L.; Wade, M.S.; Sammani, S.; Mirzapoiazova, T.; Garcia, J.G.; Refetoff, S.; Weiss, R.E. Role of type 2 deiodinase in response to acute lung injury (ALI) in mice (2011), Proc. Natl. Acad. Sci. USA, 108, E1321-E1329.
[Louzada 2014] Louzada, R.A.; Santos, M.C.; Cavalcanti-de-Albuquerque, J.P.; Rangel, I.F.; Ferreira, A.C.; Galina, A.; Werneck-de-Castro, J.P.; Carvalho, D.P. Type 2 iodothyronine deiodinase is upregulated in rat slow- and fast-twitch skeletal muscle during cold exposure (2014), Am. J. Physiol. Endocrinol. Metab., 307, E1020-E1029.
[Awad 2014] Awad, H.; Alrefaie, Z. An evidence for the transcriptional regulation of iodothyronine deiodinase 2 by progesterone in ovarectomized rats (2014), J. Physiol. Biochem., 70, 331-339 .